DTTP biosynthesis in Rhizobium meliloti (strain 1021) (Ensifer meliloti) (Sinorhizobium meliloti)

Class: Pyrimidine metabolism

Member: Thymidylate synthase, gene thyA (R02127), UniProt Q92NQ5, EC 2.1.1.45
  dUMP + (6R)-5,10-methylene-5,6,7,8-tetrahydrofolate = 7,8-dihydrofolate + dTMP [RHEA:12104]
  Location: Cytoplasm
  Function: Catalyzes the reductive methylation of 2'-deoxyuridine-5'-monophosphate (dUMP) to 2'-deoxythymidine-5'-monophosphate (dTMP) while utilizing 5,10-methylenetetrahydrofolate (mTHF) as the methyl donor and reductant in the reaction, yielding dihydrofolate (DHF) as a by-product. This enzymatic reaction provides an intracellular de novo source of dTMP, an essential precursor for DNA biosynthesis.
  Evidence for the pathway: by sequence model
